dIDP (cpd00976) in ModelSEED biochemistry

formula C10H11N4O10P2, charge -3, mass 410.0; SMILES O=c1[nH]cnc2c1ncn2[C@H]1C[C@H](O)[C@@H](COP(=O)([O-])OP(=O)([O-])[O-])O1; InChIKey BKUSIKGSPSFQAC-RRKCRQDMSA-K

Synonyms: 2'-Deoxyinosine 5'-diphosphate; 2'-Deoxyinosine-5'-diphosphate; 2'-deoxy-5'-O-[(phosphonatooxy)phosphinato]inosine; 2'-deoxyinosine-5'-diphosphate; dIDP(3-); deoxyinosine diphosphate; deoxyinosine diphosphate(3-)

KEGG C01344; MetaCyc CPD0-2231; ChEBI 62286; BiGG didp

Formed in:
- H2O + dITP => Phosphate + H+ + dIDP (rxn09011, EC 3.6.1.15)
Consumed in:
- ATP + dIDP <=> ADP + dITP (rxn02517, EC 2.7.4.6)
- H2O + dIDP => Phosphate + H+ + dIMP (rxn40093, EC 3.6.1.64)